Transcription factor: TOP2B (DNA topoisomerase II beta)
Species: Homo sapiens
Database: OmniPath curated transcription factor targets

Targets, with the resources that list them (1):
- RUNX1 (RUNX family transcription factor 1): TRRUST; PMID 24327541
